DNAJC17: pathway-derived functional interactions
Reactome functional interaction network. Organism: Homo sapiens.

- DNAJC17 is acted on by [expression control] PAX5.